Reaction: Pyruvate + 2-Amino-2-methylpropanoate <-> L-Alanine + CO2 + Acetone (SABIO-RK)
MetaNetX Reaction: MNXR131613

Burkholderia cepacia: 2,2-dialkylglycine decarboxylase (pyruvate) (EC 4.1.1.64).
  - 2-Amino-2-methylpropanoate + Pyruvate => Acetone + CO2 + L-Alanine; rate law Michaelis-Menten; recombinant; pH 8.2, 25 °C; concentration(2-Amino-2-methylpropanoate) 0.0002 to 0.02 M, Kd(Pyridoxal phosphate) 5e-06 ± 2e-06 M, concentration(unknown compound) 1e-07 M, kcat 4.47 ± 0.03 s^-1, kcat/Km(2-Amino-2-methylpropanoate) 3990 ± 110 M^-1 s^-1, Km(2-Amino-2-methylpropanoate) 0.00112 ± 3e-05 M, concentration(Pyridoxal phosphate) 0.0001 M, concentration(Pyruvate) 0.002 M
Burkholderia cepacia: 2,2-dialkylglycine decarboxylase (pyruvate) (EC 4.1.1.64), dgdA (P16932). Source: Kinetic and thermodynamic analysis of the interaction of cations with dialkylglycine decarboxylase (PMID 15109259).
  - Pyruvate + 2-Amino-2-methylpropanoate => Acetone + CO2 + L-Alanine; cofactor Pyridoxal phosphate; rate law Michaelis-Menten; pH 7.8; concentration(unknown compound) 3e-07 M, kcat 3.3 ± 0.1 s^-1, concentration(Pyridoxal phosphate) 0 to 0.00064 M, concentration(Pyruvate) 0.002 M, Km(Pyridoxal phosphate) 0.000229 ± 3.9e-05 M
  - Pyruvate + 2-Amino-2-methylpropanoate => CO2 + L-Alanine + Acetone; cofactor Pyridoxal phosphate; rate law Michaelis-Menten; pH 7.8; concentration(unknown compound) 3e-07 M, concentration(2-Amino-2-methylpropanoate) 0 to 0.025 M, Km(2-Amino-2-methylpropanoate) 0.0041 ± 0.0006 M, kcat 3.3 ± 0.1 s^-1, concentration(Pyruvate) 0.002 M
  - 2-Amino-2-methylpropanoate + Pyruvate => Acetone + CO2 + L-Alanine; cofactor Pyridoxal phosphate, Li+; rate law Michaelis-Menten; pH 7.8; concentration(Pyruvate) 0.002 M, kcat 0.86 ± 0.01 s^-1, concentration(2-Amino-2-methylpropanoate) 0.0002 M, concentration(Li+) 0.2 M, concentration(Pyridoxal phosphate) 0 to 0.00016 M, Km(Pyridoxal phosphate) 1.05e-05 ± 5e-07 M
  - 2-Amino-2-methylpropanoate + Pyruvate => L-Alanine + CO2 + Acetone; cofactor Na+, Pyridoxal phosphate; rate law Michaelis-Menten; pH 7.8; concentration(2-Amino-2-methylpropanoate) 0.0002 M, Km(Pyridoxal phosphate) 2.7e-05 ± 3e-06 M, concentration(Pyruvate) 0.002 M, concentration(Na+) 0.2 M, concentration(Pyridoxal phosphate) 0 to 0.00016 M, kcat 1.83 ± 0.03 s^-1
  - 2-Amino-2-methylpropanoate + Pyruvate => Acetone + CO2 + L-Alanine; cofactor K+, Pyridoxal phosphate; rate law Michaelis-Menten; pH 7.8; concentration(2-Amino-2-methylpropanoate) 0.0002 M, Km(Pyridoxal phosphate) 3.7e-06 ± 3e-07 M, concentration(K+) 0.1 M, concentration(Pyruvate) 0.002 M, kcat 10.4 ± 0.2 s^-1, concentration(Pyridoxal phosphate) 0 to 0.00016 M
  - Pyruvate + 2-Amino-2-methylpropanoate => Acetone + L-Alanine + CO2; cofactor Pyridoxal phosphate, NH4+; rate law Michaelis-Menten; pH 7.8; Km(Pyridoxal phosphate) 2.9e-05 ± 7e-06 M, kcat 4.9 ± 0.1 s^-1, concentration(2-Amino-2-methylpropanoate) 0.0002 M, concentration(Pyruvate) 0.002 M, concentration(Pyridoxal phosphate) 0 to 0.00016 M, concentration(NH4+) 0.2 M
  - 2-Amino-2-methylpropanoate + Pyruvate => CO2 + L-Alanine + Acetone; cofactor Rb+, Pyridoxal phosphate; rate law Michaelis-Menten; pH 7.8; kcat 7.4 ± 0.2 s^-1, concentration(Pyridoxal phosphate) 0 to 0.00016 M, concentration(Rb+) 0.2 M, Km(Pyridoxal phosphate) 2.5e-06 ± 2e-07 M, concentration(Pyruvate) 0.002 M, concentration(2-Amino-2-methylpropanoate) 0.0002 M
  - Pyruvate + 2-Amino-2-methylpropanoate => L-Alanine + Acetone + CO2; cofactor Tl+, Pyridoxal phosphate; rate law Michaelis-Menten; pH 7.8; concentration(2-Amino-2-methylpropanoate) 0.0002 M, concentration(Pyridoxal phosphate) 0 to 0.00016 M, kcat 5.22 ± 0.13 s^-1, concentration(Tl+) 0.015 M, concentration(Pyruvate) 0.002 M, Km(Pyridoxal phosphate) 3.9e-05 ± 5e-06 M
  - 2-Amino-2-methylpropanoate + Pyruvate => CO2 + L-Alanine + Acetone; cofactor Pyridoxal phosphate, Cs+; rate law Michaelis-Menten; pH 7.8; concentration(2-Amino-2-methylpropanoate) 0.0002 M, concentration(Pyruvate) 0.002 M, concentration(Pyridoxal phosphate) 0 to 0.00016 M, kcat 3.8 ± 0.3 s^-1, concentration(Cs+) 0.2 M, Km(Pyridoxal phosphate) 8.1e-05 ± 1.2e-05 M
  - 2-Amino-2-methylpropanoate + Pyruvate => CO2 + L-Alanine + Acetone; cofactor Mg2+, Pyridoxal phosphate; rate law Michaelis-Menten; pH 7.8; concentration(Mg2+) 0.2 M, concentration(Pyruvate) 0.002 M, concentration(Pyridoxal phosphate) 0 to 0.00016 M, concentration(2-Amino-2-methylpropanoate) 0.0002 M, kcat 0.076 ± 0.002 s^-1, Km(Pyridoxal phosphate) 0.00089 ± 0.00022 M
  - Pyruvate + 2-Amino-2-methylpropanoate => L-Alanine + Acetone + CO2; cofactor Pyridoxal phosphate, Ca2+; rate law Michaelis-Menten; pH 7.8; concentration(Pyridoxal phosphate) 0 to 0.00016 M, concentration(2-Amino-2-methylpropanoate) 0.0002 M, Km(Pyridoxal phosphate) 0.00024 ± 7e-05 M, kcat 0.05 ± 0.01 s^-1, concentration(Ca2+) 0.2 M, concentration(Pyruvate) 0.002 M
  - Pyruvate + 2-Amino-2-methylpropanoate => Acetone + L-Alanine + CO2; cofactor Ba2+, Pyridoxal phosphate; rate law Michaelis-Menten; pH 7.8; concentration(Pyruvate) 0.002 M, kcat 1.4 ± 0.1 s^-1, concentration(2-Amino-2-methylpropanoate) 0.0002 M, concentration(Pyridoxal phosphate) 0 to 0.00016 M, concentration(Ba2+) 0.1 M, Km(Pyridoxal phosphate) 7.3e-05 ± 1.8e-05 M
  - Pyruvate + 2-Amino-2-methylpropanoate => L-Alanine + Acetone + CO2; cofactor Li+, Pyridoxal phosphate; rate law Michaelis-Menten; pH 7.8; kcat 0.86 ± 0.01 s^-1, Km(2-Amino-2-methylpropanoate) 0.011 ± 0.001 M, concentration(2-Amino-2-methylpropanoate) 0 to 0.0001 M, concentration(Pyridoxal phosphate) 0.0005 M, concentration(Pyruvate) 0.002 M, concentration(Li+) 0.2 M
  - Pyruvate + 2-Amino-2-methylpropanoate => L-Alanine + Acetone + CO2; cofactor Na+, Pyridoxal phosphate; rate law Michaelis-Menten; pH 7.8; kcat 1.83 ± 0.03 s^-1, Km(2-Amino-2-methylpropanoate) 0.013 ± 0.001 M, concentration(Pyruvate) 0.002 M, concentration(Na+) 0.2 M, concentration(Pyridoxal phosphate) 0.0005 M, concentration(2-Amino-2-methylpropanoate) 0 to 0.0001 M
  - 2-Amino-2-methylpropanoate + Pyruvate => Acetone + CO2 + L-Alanine; cofactor K+, Pyridoxal phosphate; rate law Michaelis-Menten; pH 7.8; concentration(2-Amino-2-methylpropanoate) 0 to 0.0001 M, Km(2-Amino-2-methylpropanoate) 0.002 ± 0.0002 M, kcat 10.4 ± 0.2 s^-1, concentration(Pyruvate) 0.002 M, concentration(Pyridoxal phosphate) 0.0005 M, concentration(K+) 0.1 M
  - Pyruvate + 2-Amino-2-methylpropanoate => L-Alanine + Acetone + CO2; cofactor NH4+, Pyridoxal phosphate; rate law Michaelis-Menten; pH 7.8; concentration(Pyruvate) 0.002 M, concentration(NH4+) 0.2 M, concentration(2-Amino-2-methylpropanoate) 0 to 0.0001 M, kcat 4.9 ± 0.1 s^-1, Km(2-Amino-2-methylpropanoate) 0.0044 ± 0.0005 M, concentration(Pyridoxal phosphate) 0.0005 M
  - 2-Amino-2-methylpropanoate + Pyruvate => Acetone + L-Alanine + CO2; cofactor Rb+, Pyridoxal phosphate; rate law Michaelis-Menten; pH 7.8; concentration(Pyruvate) 0.002 M, concentration(2-Amino-2-methylpropanoate) 0 to 0.0001 M, kcat 7.4 ± 0.2 s^-1, concentration(Pyridoxal phosphate) 0.0005 M, Km(2-Amino-2-methylpropanoate) 0.0022 ± 0.0002 M, concentration(Rb+) 0.2 M
  - 2-Amino-2-methylpropanoate + Pyruvate => CO2 + Acetone + L-Alanine; cofactor Pyridoxal phosphate, Tl+; rate law Michaelis-Menten; pH 7.8; concentration(Pyruvate) 0.002 M, kcat 5.22 ± 0.13 s^-1, concentration(Pyridoxal phosphate) 0.0005 M, concentration(2-Amino-2-methylpropanoate) 0 to 0.0001 M, concentration(Tl+) 0.015 M, Km(2-Amino-2-methylpropanoate) 0.0066 ± 0.0005 M
  - 2-Amino-2-methylpropanoate + Pyruvate => Acetone + CO2 + L-Alanine; cofactor Pyridoxal phosphate, Cs+; rate law Michaelis-Menten; pH 7.8; kcat 3.8 ± 0.3 s^-1, concentration(Cs+) 0.2 M, concentration(2-Amino-2-methylpropanoate) 0 to 0.0001 M, Km(2-Amino-2-methylpropanoate) 0.0073 ± 0.0015 M, concentration(Pyruvate) 0.002 M, concentration(Pyridoxal phosphate) 0.0005 M
  - 2-Amino-2-methylpropanoate + Pyruvate => Acetone + CO2 + L-Alanine; cofactor Mg2+, Pyridoxal phosphate; rate law Michaelis-Menten; pH 7.8; concentration(Pyridoxal phosphate) 0.0005 M, Km(2-Amino-2-methylpropanoate) 0.0058 ± 0.0006 M, concentration(Pyruvate) 0.002 M, concentration(2-Amino-2-methylpropanoate) 0 to 0.0001 M, concentration(Mg2+) 0.2 M, kcat 0.076 ± 0.002 s^-1
  - 2-Amino-2-methylpropanoate + Pyruvate => CO2 + L-Alanine + Acetone; cofactor Ca2+, Pyridoxal phosphate; rate law Michaelis-Menten; pH 7.8; concentration(Pyridoxal phosphate) 0.0005 M, Km(2-Amino-2-methylpropanoate) 1.8e-05 ± 2e-06 M, concentration(Pyruvate) 0.002 M, concentration(2-Amino-2-methylpropanoate) 0 to 0.0001 M, kcat 0.05 ± 0.01 s^-1, concentration(Ca2+) 0.2 M
  - 2-Amino-2-methylpropanoate + Pyruvate => CO2 + L-Alanine + Acetone; cofactor Pyridoxal phosphate, Ba2+; rate law Michaelis-Menten; pH 7.8; concentration(Ba2+) 0.1 M, kcat 1.4 ± 0.1 s^-1, concentration(Pyruvate) 0.002 M, concentration(2-Amino-2-methylpropanoate) 0 to 0.0001 M, Km(2-Amino-2-methylpropanoate) 0.066 ± 0.011 M, concentration(Pyridoxal phosphate) 0.0005 M
Burkholderia cepacia: 2,2-dialkylglycine decarboxylase (pyruvate) (EC 4.1.1.64), dgdA (P16932). Source: Coexisting kinetically distinguishable forms of dialkylglycine decarboxylase engendered by alkali metal ions (PMID 9548963).
  - 2-Amino-2-methylpropanoate + Pyruvate => CO2 + L-Alanine + Acetone; activated by K+; cofactor Pyridoxal phosphate; rate law Michaelis-Menten; recombinant; pH 8.2, 25 °C; kcat 13.1 ± 0.2 s^-1, concentration(Pyruvate) 0.001 M, Km(2-Amino-2-methylpropanoate) 0.002 ± 0.0001 M, concentration(Pyridoxal phosphate) 0.0001 M, Kd(Pyridoxal phosphate) 1.5e-06 ± 9e-07 M, concentration(2-Amino-2-methylpropanoate) 0.0002 to 0.02 M, kcat/Km(2-Amino-2-methylpropanoate) 6550 ± 340 M^-1 s^-1, concentration(unknown compound) 1e-07 M
  - 2-Amino-2-methylpropanoate + Pyruvate => Acetone + L-Alanine + CO2; activated by K+; cofactor Pyridoxal phosphate; rate law Michaelis-Menten; recombinant; pH 8.2, 25 °C; kcat/Km(2-Amino-2-methylpropanoate) 6700 ± 400 M^-1 s^-1, concentration(Pyridoxal phosphate) 0.0001 M, concentration(2-Amino-2-methylpropanoate) 0.0002 to 0.02 M, concentration(unknown compound) 1e-07 M, kcat 4.6 ± 0.1 s^-1, Km(2-Amino-2-methylpropanoate) 0.00069 ± 4e-05 M, concentration(Pyruvate) 0.001 M
  - Pyruvate + 2-Amino-2-methylpropanoate => L-Alanine + CO2 + Acetone; inhibited by Na+; cofactor Pyridoxal phosphate; rate law Michaelis-Menten; recombinant; pH 8.2, 25 °C; Kd(Pyridoxal phosphate) 7.1e-05 ± 9e-06 M, Km(2-Amino-2-methylpropanoate) 0.0087 ± 0.0006 M, concentration(unknown compound) 1e-07 M, kcat/Km(2-Amino-2-methylpropanoate) 150 ± 10 M^-1 s^-1, concentration(Pyruvate) 0.002 M, concentration(Pyridoxal phosphate) 0.0005 M, kcat 1.29 ± 0.02 s^-1, concentration(2-Amino-2-methylpropanoate) 0.0002 to 0.02 M